Histone Deacetylase Functions in Gastric Cancer: Therapeutic Target?
Histone Deacetylase Functions in Gastric Cancer: Therapeutic Target?. Amandine Badie, et al. Cancers (Basel). 2022 Nov;14(21):5472. PMC9659209, F1

Role of HDAC1 in different signaling pathways involved in GC progression. HDAC1 promotes GC cell proliferation via lncRNA HRCEG repression, lncRNAs BC01600 and AF116637 upregulation, or MORC2/p21 pathway. HDAC1 favors metastatic abilities of GC cells through miR-34a repression inducing CD44 expression. HDAC1 promotes HIF-1α activity leading to glycolysis in GC cells. HDAC1 inhibits CRADD transcription and consequently caspase-2-dependent apoptosis. HDAC1 is a resistance factor to chemotherapies in GC such as anthracycline, via repression of CITED2, and doxorubicin, inhibiting its fixation on DNA. Figure has been generated using Biorender (Biorender.com).

Automatic matches of the figure's words to Homo sapiens gene names (unchecked): TF, HDAC1, HDAC2, MIR520H, CITED2, MORC2, CD44
Automatic matches of the figure's words to Mus musculus gene names (unchecked): Hdac1, Hdac2, Cited2, Hif1a, Cd44
